Organism: Homo sapiens
Source: CollecTRI2
Regulator class: DNA-binding transcription factor
Content: signed links from curated resources and from text mining of abstracts (ExTRI2); counts in brackets are statements of an increase or a decrease

Targets with no sign in the literature, given a positive sign by the database's default rules (1):
- CDKN2A (cyclin dependent kinase inhibitor 2A): HTRI; PMID 19340300

Regulator: ZNF417 (zinc finger protein 417)
